A compound

[Properties]
Formula: C14H16ClNO3
Exact mass: 281.0819
Mol weight: 281.7347

[Classification]
Pesticides > Pesticides > Fungicides > Amide fungicides

Name of this compound: Ofurace
KEGG compound C18800

[Cross-references]
CAS: 58810-48-3
PubChem: 124489474
ChEBI: 81969
